HNRNPUL1: pathway-derived functional interactions
Reactome functional interaction network. Organism: Homo sapiens.

HNRNPUL1 is functionally linked, without direction, to [same complex] ALYREF, AQR, BCAS2, BUD31, CCAR1, CD2BP2, CDC40, CDC5L, CHERP, CLP1, CPSF1, CPSF2, CPSF3, CPSF4, CPSF6, CPSF7, CRNKL1, CSTF1, CSTF2, CSTF2T, CSTF3, CTNNBL1, CWC15, CWC22, CWC25, CWC27, DDX23, DDX42, DDX46, DDX5, DHX15, DHX16, DHX38, DHX9, DNAJC8, EFTUD2, EIF4A3, ELAVL1, ELAVL2, FIP1L1, FUS, GPKOW, GTF2F1, GTF2F2, HNRNPA0, HNRNPA1, HNRNPA2B1, HNRNPA3, HNRNPC, HNRNPD, HNRNPF, HNRNPH1, HNRNPH2, HNRNPK, HNRNPL, HNRNPM, HNRNPR, HNRNPU, HSPA8, ISY1, NCBP1, NCBP2, NUDT21, PABPN1, PAPOLA, PCBP1, PCBP2, PCF11, PHF5A, PLRG1, POLR2A, POLR2B, POLR2C, POLR2D, POLR2E, POLR2F, POLR2G, POLR2H, POLR2I, POLR2J, POLR2K, POLR2L, PPIE, PPIL1, PQBP1, PRCC, PRPF19, PRPF6, PRPF8, PTBP1, PUF60, RBM17, RBM22, RBM5, RBMX, RNPS1, SF3A1, SF3A2, SF3A3, SF3B1, SF3B2, SF3B3, SF3B4, SF3B5, SF3B6, SMNDC1, SNRNP200, SNRNP40, SNRPA1, SNRPB, SNRPB2, SNRPD1, SNRPD2, SNRPD3, SNRPE, SNRPF, SNRPG, SNRPN, SNW1, SRRM1, SRRM2, SRRT, SRSF1, SRSF11, SRSF2, SRSF3, SRSF4, SRSF5, SRSF6, SRSF7, SRSF9, SUGP1, SYMPK, TXNL4A, U2AF1, U2AF1L4, U2AF2, U2SURP, WBP11, WDR33, XAB2, YBX1.